# Acantholytic blistering of the oral and laryngeal mucosa
KEGG disease H02648
Category: Digestive system disease

Acantholytic blistering of the oral and laryngeal mucosa (ABOLM) is a rare disease characterized by recurrent erosions in a tongue and laryngeal mucosa. Skin, conjunctival and genital mucosa, hair, and nails are unaffected. It has been reported that mutations in DSG3 cause this disease. DSG3 encodes a desmosomal cadherin that is expressed predominantly in the basal layer.

Genes:
* DSG3 (desmoglein 3)

Pathways:
* Cornified envelope formation (hsa04382)

Networks:
* Cornified envelope formation (nt06545)

Classification:
* Human diseases in ICD-11 classification > 13 Diseases of the digestive system > Diseases or disorders of orofacial complex > DA01  Disorders of oral mucosa
* Pathway-based classification of diseases > Cellular process > nt06545  Cornified envelope formation

Cross-references:
* ICD-11: DA01.1Y
* OMIM: 619226

References:
* Kim JH et al. A Homozygous Nonsense Mutation in the DSG3 Gene Causes Acantholytic Blisters in the Oral and Laryngeal Mucosa. J Invest Dermatol 139:1187-1190 (2019) doi:10.1016/j.jid.2018.09.038
